Prima1 (MGI:MGI:1926097)
GO-CAM causal activity model. Organism: Mus musculus.

Annotated activities:
- Prima1 has enzyme binding [physical interaction: PMID 11804574]
- Prima1 acts causally upstream of or within establishment of localization in cell [direct assay: PMID 11804574]
- Prima1 has protein-membrane adaptor activity [physical interaction: PMID 11804574]
Other statements:
- Prima1 (located in plasma membrane) [direct assay: PMID 11804574]